Organism: Homo sapiens
Source: CollecTRI
Content: signed transcription factor to target gene interactions collected from curated and text-mined resources

Targets with no sign in the literature, counted as activated by default (4):
- BCL2 (BCL2 apoptosis regulator): ExTRI; PMID 23638218
- FGFR1 (fibroblast growth factor receptor 1): ExTRI; PMID 22152480
- KAT2B (lysine acetyltransferase 2B): ExTRI; PMID 21559432
- SMARCA2 (SWI/SNF related BAF chromatin remodeling complex subunit ATPase 2): ExTRI; PMID 23524580

Transcription factor: KAT8 (lysine acetyltransferase 8)
